Mmp1a (MGI:MGI:1933846)
GO-CAM causal activity model. Organism: Mus musculus.

Annotated activities:
- Mmp1a has peptidase activity [direct assay: PMID 11113146]